The insulin signal pathway
The transcriptome of the rumen ciliate Entodinium caudatum reveals some of its metabolic features. Lingling Wang, et al. BMC Genomics. 2019;20:1008. PMC6925433, F4

The insulin signal pathway. The pathway map was downloaded from www.genome.jp/kegg/pathway.html. The genes highlighted in green were identified in this study. The signaling pathway map is obtained from KEEG, which granted the permission to use this map in this article

Candidate Homo sapiens genes, from OCR of the figure and alias matching: CBL, FAS, INS, INSR, TSC2, RHEB, BAD, MTOR, EIF4E, GRB2
